# MFS transporter, DHA2 family, multidrug resistance protein
KEGG ortholog K18935
Symbol: sdrM

[Functional classification]
- KEGG Orthology (KO) > Brite Hierarchies > Protein families: signaling and cellular processes > Transporters
- Transporters > Major facilitator superfamily (MFS) > Drug transporters > Drug:H+ antiporter-2 (14 spanner) (DHA2) family

[Cross-references]
- COG: COG0477
- TC: 2.A.1.3.60

[References]
- Yamada Y et al. Gene cloning and characterization of SdrM, a chromosomally-encoded multidrug efflux pump, from Staphylococcus aureus. Biol Pharm Bull 29:554-6 (2006) PMID:16508166
